SLITRK5
Type: protein
Organism: Homo sapiens
Identifier: O94991
Protein name: SLIT and NTRK-like protein 5

Targets:
- SLITRK5 down-regulates the activity of PTCH1 by binding. PMID 34326333
- SLITRK5 down-regulates the activity of SHH by binding. PMID 34326333